# References for The Copper Ion Complexing Dithiocarbamate (Dithiocarbamate) Family (TC 2.B.99)

Ding, W.Q. and S.E. Lind. (2009). Metal ionophores - an emerging class of anticancer drugs. IUBMB Life 61: 1013-1018.
Njenga, L.W., S.N. Mbugua, R.A. Odhiambo, and M.O. Onani. (2023). Addressing the gaps in homeostatic mechanisms of copper and copper dithiocarbamate complexes in cancer therapy: a shift from classical platinum-drug mechanisms. Dalton Trans 52: 5823-5847.